MNXR119808: reaction in the MetaNetX namespace

Reaction: 1'-Hydroxy-1',2'-dihydro-beta,psi-caroten-4'-one (MNXM1135437) = 1'-hydroxy-gamma-carotene (MNXM5397)
Not balanced or not checked.

The same reaction in each source database:
- KEGG R12752: 1'-Hydroxy-gamma-carotene <=> 1'-Hydroxy-1',2'-dihydro-beta,psi-caroten-4'-one
- MetaCyc RXN-16056: 1'-hydroxy-gamma-carotene => 1'-hydroxy-1',2'-dihydro-beta,psi-caroten-4'-one
- ModelSEED rxn47752: 1'-Hydroxy-gamma-carotene = 1'-hydroxy-1',2'-dihydro-beta,psi-caroten-4'-one
